Pathway: XMP biosynthesis via salvage pathway
Organism: Yersinia pseudotuberculosis serotype I (strain IP32953)

Class: Purine metabolism

Sub-pathway: XMP from xanthine
Step 1 of 1: Xanthine-guanine phosphoribosyltransferase, gene gpt (YPTB0901), UniProt Q66DZ2, EC 2.4.2.-, 2.4.2.22
  guanine + 5-phospho-alpha-D-ribose 1-diphosphate => GMP + diphosphate [RHEA:25424]
  xanthine + 5-phospho-alpha-D-ribose 1-diphosphate => XMP + diphosphate [RHEA:10800]
  hypoxanthine + 5-phospho-alpha-D-ribose 1-diphosphate => IMP + diphosphate [RHEA:17973]
  Cofactors: Mg(2+)
  Location: Cell inner membrane; Peripheral membrane protein
  Function: Purine salvage pathway enzyme that catalyzes the transfer of the ribosyl-5-phosphate group from 5-phospho-alpha-D-ribose 1-diphosphate (PRPP) to the N9 position of the 6-oxopurines guanine and xanthine to form the corresponding ribonucleotides GMP (guanosine 5'-monophosphate) and XMP (xanthosine 5'-monophosphate), with the release of PPi. To a lesser extent, also acts on hypoxanthine.
  Evidence for the pathway: by sequence model
